H3C2 (histone cluster 1, H3b)
Signalling relations curated in SPIKE. Organism: Homo sapiens.

Member of: H3 (family)
Interacts with: GRB2 [PMID 12577067]; TP53BP1 [PMID 16415788]; CBX1 [PMID 16415788]; L3MBTL1 [PMID 16415788]; BRD7 [PMID 12489984]; KDM4A [PMID 16415788]; PHF20L1 [PMID 16415788]; CBX5 [PMID 16415788]; PHF20 [PMID 16415788]; CDYL [PMID 16415788]; RAD51B [PMID 14595808]; ING4 [PMID 17157298]; PRMT5 [PMID 15670829]; AIRE [PMID 18292755]; CBX3 [PMID 16415788]; WDR5 [PMID 16946699]